L-valine biosynthesis in Escherichia coli O81 (strain ED1a)

Class: Amino-acid biosynthesis

Sub-pathway: L-valine from pyruvate
Step 2 of 4: Ketol-acid reductoisomerase (NADP(+)), gene ilvC (ECED1_4460), UniProt B7N269, EC 1.1.1.86
  (2R)-2,3-dihydroxy-3-methylbutanoate + NADP(+) = (2S)-2-acetolactate + NADPH + H(+) [RHEA:22068]
  (2R,3R)-2,3-dihydroxy-3-methylpentanoate + NADP(+) = (S)-2-ethyl-2-hydroxy-3-oxobutanoate + NADPH + H(+) [RHEA:13493]
  Cofactors: Mg(2+)
  Evidence for the pathway: by sequence model
Step 3 of 4: Dihydroxy-acid dehydratase, gene ilvD (ECED1_4457), UniProt B7N266, EC 4.2.1.9
  (2R)-2,3-dihydroxy-3-methylbutanoate => 3-methyl-2-oxobutanoate + H2O [RHEA:24809]
  (2R,3R)-2,3-dihydroxy-3-methylpentanoate => (S)-3-methyl-2-oxopentanoate + H2O [RHEA:27694]
  Cofactors: [2Fe-2S] cluster, Mg(2+)
  Function: Functions in the biosynthesis of branched-chain amino acids. Catalyzes the dehydration of (2R,3R)-2,3-dihydroxy-3-methylpentanoate (2,3-dihydroxy-3-methylvalerate) into 2-oxo-3-methylpentanoate (2-oxo-3-methylvalerate) and of (2R)-2,3-dihydroxy-3-methylbutanoate (2,3-dihydroxyisovalerate) into 2-oxo-3-methylbutanoate (2-oxoisovalerate), the penultimate precursor to L-isoleucine and L-valine, respectively.
  Evidence for the pathway: by sequence model
